MNXR195068: pyruvate dehydrogenase (acetyl-transferring)

Reaction: Enzyme-inhibitor complex = Thiamine 2-thiazolone diphosphate + PDHc E1
Not balanced or not checked.
EC numbers: 1.2.4.1 (pyruvate dehydrogenase (acetyl-transferring))

The same reaction in each source database:
- SABIO-RK 15670: Thiamine 2-thiazolone diphosphate + PDHc E1 = Enzyme-inhibitor complex
